Relations of Homo sapiens METAP1 in Comparative Toxicogenomics Database, through Pathway Commons
This database curates links between chemicals and genes. Its gene-to-gene pairs are inferred by rule, often only because both genes are linked to the same chemical, so the cited papers may not show a direct effect.

METAP1 changes the state of YWHAG.
METAP1 has its expression controlled by FGF2 [PMID 37664457].
METAP1 has its state changed by ABCC1 [PMID 12018890, 23052202, 26598702]; AQP9 [PMID 15336539, 16968895, 19100828, 23563754, 25953102, 26598702]; CSF3 [PMID 22940758, 26598702]; SLC2A1 [PMID 17064664, 26598702].
METAP1 is affected by 2,3,7,8-tetrachlorodibenzodioxine [PMID 21570461, 22574217]; Arsenic Trioxide [PMID 26598702]; CGP 52608 [PMID 28238834]; N(alpha)-methyl-L-tryptophan [PMID 31054353]; all-trans-retinoic acid [PMID 33167477]; aristolochic acid A [PMID 33212167]; benzo[a]pyrene [PMID 27901495]; bisphenol A [PMID 34186270]; cobalt dichloride [PMID 19320972]; cyclosporin A [PMID 27989131]; doxorubicin [PMID 29803840]; ethanol [PMID 29432896]; fumagillin [PMID 14534293]; menadione [PMID 20044591]; methyl methanesulfonate [PMID 23649840]; ribonucleotide; sodium arsenite [PMID 30528433]; valproic acid [PMID 25979313, 29154799].
METAP1 is in a complex with RORA.